NRXN1
Organism: Homo sapiens

Complexes listed under this subunit:
1. Glu-NRXN1_CBLN1: CBLN1, NRXN1 [CellChatDB]
2. NLGN1-NRXN1 complex: NLGN1, NRXN1 [CORUM; PMID 26078884]
3. NRXN1_CBLN1_complex: CBLN1, NRXN1 [CellChatDB, CellPhoneDB]
4. NLGN1(-SSA-SSB) - NRXN1-beta(-SS4) complex: NRXN1 x2, NLGN1 x2 [ComplexPortal; PMID 29504935, 20510934, 20543817, 16242404, 18084303, 18688235, 18006501, 17582332, 14755292, 24083347, 18093522; PDB:3B3Q]